cleaved-procollagen (cpd28475) in ModelSEED biochemistry

Synonyms: a procollagen without the N-terminal domain

MetaCyc cleaved-procollagen

Formed in:
- Procollagens <=> Peptides + cleaved-procollagen (rxn18144, EC 3.4.24.14)
- H2O + Procollagens <=> cleaved-procollagen + N-terminal-domain-of-procollagen (rxn46048, EC 3.4.24.14)